MOB4 (Homo sapiens): relations recorded in Comparative Toxicogenomics Database
Pathway Commons computed the links between genes from records about chemicals. Many just mean that two genes share a chemical or a treatment in the cited papers.

MOB4 has its state changed by ABCB1 [PMID 25728017, 28903495]; ALAD [PMID 16341691, 19515364, 20510440, 28903495, 30025905, 30081045]; ALDH2 [PMID 28212632, 28903495]; BACH1 [PMID 28903495, 36096218]; GCLM [PMID 25728017, 28903495]; GSTT1 [PMID 25728017, 28903495]; HECTD4 [PMID 28212632, 28903495]; MT2A [PMID 22005883, 28903495]; MYL2 [PMID 28212632, 28903495]; SLC11A2 [PMID 25483413, 28903495]; SLC4A7 [PMID 17687451, 28903495]; STIM1 [PMID 24953315, 28903495]; TRPC1 [PMID 24953315, 28903495]; VDR [PMID 19515364, 20692022, 23433214, 28903495].
MOB4 is affected by 1-nitropyrene [PMID 19041380]; 8-Br-cAMP [PMID 22079614]; CGP 52608 [PMID 28238834]; FR900359 [PMID 37730182]; Gold [PMID 25523186]; Zinc deficiency [PMID 18593933]; aflatoxin B1 [PMID 30157460]; aflatoxin M1 [PMID 30928695]; aristolochic acid A [PMID 33212167]; benzo[a]pyrene [PMID 27901495]; benzo[a]pyrene diol epoxide I [PMID 19150397]; bisphenol A [PMID 29275510, 34947998, 37567409]; cannabidiol [PMID 34122009]; copper(II) sulfate [PMID 19549813]; doxorubicin [PMID 29803840]; lead(0) [PMID 28903495]; methyl methanesulfonate [PMID 23649840]; methylisothiazolinone [PMID 31629900]; ozone [PMID 35430440]; paracetamol [PMID 21420995]; valproic acid [PMID 29154799].
MOB4 is in a complex with RORA.